MNXR107766: 21-deoxycortisol,NADPH-hemoprotein reductase:oxygen oxidoreductase (21-hydroxylating)

Reaction: [Reduced NADPH---hemoprotein reductase] (MNXM728239) + 21-deoxycortisol (MNXM734569) + O2 (MNXM735438) = [Oxidized NADPH---hemoprotein reductase] (MNXM729103) + cortisol (MNXM730404) + H2O (WATER)
Not balanced or not checked.
Compounds:
- [Reduced NADPH---hemoprotein reductase] (MNXM728239; keggC:C03024)
- 21-deoxycortisol (MNXM734569; chebi:28697), C21H30O4, charge 0, SMILES CC(=O)[C@@]1(O)CC[C@H]2[C@@H]3CCC4=CC(=O)CC[C@]4(C)[C@H]3[C@@H](O)C[C@@]21C
- O2 (MNXM735438; chebi:15379), O2, charge 0, SMILES O=O
- [Oxidized NADPH---hemoprotein reductase] (MNXM729103; keggC:C03161)
- cortisol (MNXM730404; chebi:17650), C21H30O5, charge 0, SMILES C[C@]12CCC(=O)C=C1CC[C@@H]1[C@@H]2[C@@H](O)C[C@@]2(C)[C@H]1CC[C@]2(O)C(=O)CO
- H2O (WATER; mnx:WATER), H2O, charge 0, SMILES [H]O[H]
EC numbers: 1.14.14.16 (steroid 21-monooxygenase)

The same reaction in each source database:
- KEGG R02838 (21-deoxycortisol,NADPH-hemoprotein reductase:oxygen oxidoreductase (21-hydroxylating)): 21-Deoxycortisol + [Reduced NADPH---hemoprotein reductase] + Oxygen <=> Cortisol + [Oxidized NADPH---hemoprotein reductase] + H2O
